Beta-1,4-galactosyltransferase 3 (gene B4GALT3, UniProt O60512, HMDBP01032, locus 1q21-q23); also called Beta-1,4-GalTase 3, Beta-N-acetylglucosaminyl-glycolipid beta-1,4-galactosyltransferase, Beta-N-acetylglucosaminylglycopeptide beta-1,4-galactosyltransferase, Beta4Gal-T3, N-acetyllactosamine synthase, Nal synthase, UDP-Gal:beta-GlcNAc beta-1,4-galactosyltransferase 3, UDP-galactose:beta-N-acetylglucosamine beta-1,4-galactosyltransferase 3, b4Gal-T3

Organism: Homo sapiens
EC: 2.4.1.-, 2.4.1.38, 2.4.1.90, 2.4.1.275
Location: Single-pass type II membrane protein; Golgi apparatus; Golgi stack membrane
General function: Involved in transferase activity, transferring glycosyl groups
Specific function: Responsible for the synthesis of complex-type N-linked oligosaccharides in many glycoproteins as well as the carbohydrate moieties of glycolipids.
Domains: Galactosyl_T_2 (PF02709)

Reactions
Uridine diphosphategalactose + N-acetyl-beta-D-glucosaminylglycopeptide = Uridine 5'-diphosphate + beta-D-galactosyl-(1->4)-N-acetyl-beta-D-glucosaminylglycopeptide (experimental data)
UDP-D-galactose + Lc3Cer = UDP+Paragloboside (experimental data; R05977)
UDP-D-galactose+ = UDP+ (experimental data; R05989)
UDP-D-galactose + nLc5Cer = UDP+nLc6Cer (experimental data; R06033)
UDP-D-galactose+ = UDP+ (experimental data; R09299)

Pathways
Glycosaminoglycan biosynthesis - keratan sulfate (map00533); Glycosphingolipid biosynthesis - lacto and neolacto series (map00601); N-Glycan biosynthesis (map00510); Other types of O-glycan biosynthesis (map00514); protein glycosylation

Associated metabolites
Manganese; N-Acetyl-D-glucosamine (PMID 17139284, 17016423); Uridine 5'-diphosphate; Uridine diphosphategalactose; N-Acetyllactosamine

Gene Ontology
Biological process: post-translational protein modification; protein N-linked glycosylation via asparagine; keratan sulfate biosynthetic process
Cellular component: Golgi cisterna membrane; Golgi membrane; integral to membrane
Function: catalytic activity; transferase activity; transferase activity, transferring glycosyl groups
Molecular function: galactosyltransferase activity; N-acetyllactosamine synthase activity; beta-N-acetylglucosaminylglycopeptide beta-1,4-galactosyltransferase activity; metal ion binding
Process: carbohydrate metabolic process; metabolic process; primary metabolic process

References
PMID 14702039, PMID 15489334, PMID 16710414, PMID 9405390, PMID 9597550, PMID 11588157, PMID 10580128